Pathway: glycolate biosynthesis
Organism: Pectobacterium atrosepticum (strain SCRI 1043 / ATCC BAA-672) (Erwinia carotovora subsp. atroseptica)

Class: Organic acid metabolism

Sub-pathway: glycolate from 2-phosphoglycolate
Step 1 of 1: Phosphoglycolate phosphatase, gene ECA4088, UniProt Q6CZR3, EC 3.1.3.18
  2-phosphoglycolate + H2O = glycolate + phosphate [RHEA:14369]
  Cofactors: Mg(2+), chloride
  Function: Specifically catalyzes the dephosphorylation of 2-phosphoglycolate. Is involved in the dissimilation of the intracellular 2-phosphoglycolate formed during the DNA repair of 3'-phosphoglycolate ends, a major class of DNA lesions induced by oxidative stress.
  Evidence for the pathway: by sequence model
